CDP-diacylglycerol biosynthesis in Ovis aries (Sheep)

Class: Phospholipid metabolism

Sub-pathway: CDP-diacylglycerol from sn-glycerol 3-phosphate
Step 2 of 3: 1-acyl-sn-glycerol-3-phosphate acyltransferase alpha, gene AGPAT1, UniProt Q95JH0, EC 2.3.1.51
  a 1-acyl-sn-glycero-3-phosphate + an acyl-CoA => a 1,2-diacyl-sn-glycero-3-phosphate + CoA [RHEA:19709]
  1-(9Z-octadecenoyl)-sn-glycero-3-phosphate + (9Z)-octadecenoyl-CoA => 1,2-di-(9Z-octadecenoyl)-sn-glycero-3-phosphate + CoA [RHEA:37131]
  1-(9Z-octadecenoyl)-sn-glycero-3-phosphate + hexadecanoyl-CoA => 1-(9Z)-octadecenoyl-2-hexadecanoyl-sn-glycero-3-phosphate + CoA [RHEA:37143]
  heptadecanoyl-CoA + 1-(9Z-octadecenoyl)-sn-glycero-3-phosphate => 1-(9Z)-octadecenoyl-2-heptadecanoyl-sn-glycero-3-phosphate + CoA [RHEA:37155]
  1-(9Z-octadecenoyl)-sn-glycero-3-phosphate + octadecanoyl-CoA => 1-(9Z-octadecenoyl)-2-octadecanoyl-sn-glycero-3-phosphate + CoA [RHEA:37147]
  1-(9Z-octadecenoyl)-sn-glycero-3-phosphate + (9Z,12Z)-octadecadienoyl-CoA => 1-(9Z)-octadecenoyl-2-(9Z,12Z)-octadecadienoyl-sn-glycero-3-phosphate + CoA [RHEA:37159]
  1-(9Z-octadecenoyl)-sn-glycero-3-phosphate + tetradecanoyl-CoA => 1-(9Z)-octadecenoyl-2-tetradecanoyl-sn-glycero-3-phosphate + CoA [RHEA:37171]
  pentadecanoyl-CoA + 1-(9Z-octadecenoyl)-sn-glycero-3-phosphate => 1-(9Z)-octadecenoyl-2-pentadecanoyl-sn-glycero-3-phosphate + CoA [RHEA:37175]
  1-hexadecanoyl-sn-glycero-3-phosphate + (9Z)-octadecenoyl-CoA => 1-hexadecanoyl-2-(9Z-octadecenoyl)-sn-glycero-3-phosphate + CoA [RHEA:33187]
  1-(9Z,12Z,15Z)-octadecatrienoyl-sn-glycero-3-phosphate + (9Z)-octadecenoyl-CoA => 1-(9Z,12Z,15Z)-octadecatrienoyl-2-(9Z)-octadecenoyl-sn-glycero-3-phosphate + CoA [RHEA:37139]
  1-(6Z,9Z,12Z-octadecatrienoyl)-sn-glycero-3-phosphate + (9Z)-octadecenoyl-CoA => (6Z,9Z,12Z)-octadecatrienoyl-2-(9Z)-octadecenoyl-sn-glycero-3-phosphate + CoA [RHEA:37179]
  1-eicosanoyl-sn-glycero-3-phosphate + (9Z)-octadecenoyl-CoA => 1-eicosanoyl-2-(9Z)-octadecenoyl-sn-glycero-3-phosphate + CoA [RHEA:37183]
  1-tetradecanoyl-sn-glycerol 3-phosphate + (9Z)-octadecenoyl-CoA => 1-tetradecanoyl-2-(9Z)-octadecenoyl-sn-glycero-3-phosphate + CoA [RHEA:37187]
  1-(9Z-octadecenoyl)-sn-glycero-3-phosphate + (5Z,8Z,11Z,14Z)-eicosatetraenoyl-CoA => 1-(9Z)-octadecenoyl-2-(5Z,8Z,11Z,14Z)-eicosatetraenoyl-sn-glycero-3-phosphate + CoA [RHEA:37443]
  1-(9Z-octadecenoyl)-sn-glycero-3-phosphate + dodecanoyl-CoA => 1-(9Z)-octadecenoyl-2-dodecanoyl-sn-glycero-3-phosphate + CoA [RHEA:37591]
  (6Z)-octadecenoyl-CoA + 1-(9Z-octadecenoyl)-sn-glycero-3-phosphate => 1-(9Z)-octadecenoyl-2-(6Z)-octadecenoyl-sn-glycero-3-phosphate + CoA [RHEA:37607]
  (11Z)-octadecenoyl-CoA + 1-(9Z-octadecenoyl)-sn-glycero-3-phosphate => 1-(9Z)-octadecenoyl-2-(11Z)-octadecenoyl-sn-glycero-3-phosphate + CoA [RHEA:37603]
  (9Z)-hexadecenoyl-CoA + 1-(9Z-octadecenoyl)-sn-glycero-3-phosphate => 1-(9Z-octadecenoyl)-2-(9Z-hexadecenoyl)-sn-glycero-3-phosphate + CoA [RHEA:40195]
  Location: Endoplasmic reticulum membrane; Multi-pass membrane protein
  Function: Converts 1-acyl-sn-glycerol-3-phosphate (lysophosphatidic acid or LPA) into 1,2-diacyl-sn-glycerol-3-phosphate (phosphatidic acid or PA) by incorporating an acyl moiety at the sn-2 position of the glycerol backbone.
